Pathway figure: Insulin-loaded DNPs overcoming multiple barriers of the intestinal epithelium by exploiting the bile acid pathway for enhanced oral absorption
Paper: Transporter-Targeted Nano-Sized Vehicles for Enhanced and Site-Specific Drug Delivery. Longfa Kou, et al. Cancers (Basel). 2020 Oct;12(10):2837. PMC7599460, Figure 4
Automatic matches of the figure's words to Homo sapiens gene names (unchecked): SLC10A2, PTPN5

Caption: Schematic illustration of insulin-loaded DNPs overcoming multiple barriers of the intestinal epithelium by exploiting the bile acid pathway for enhanced oral absorption. Reproduced with permission from []; Copyright 2018 Elsevier Ltd.
